Reaction: (R)-S-Lactoylglutathione <-> Reduced glutathione + Methylglyoxal (SABIO-RK)

Escherichia coli: lactoylglutathione lyase (EC 4.4.1.5).
  - Methylglyoxal + Reduced glutathione => (R)-S-Lactoylglutathione; rate law Michaelis-Menten; recombinant; pH 7, 25 °C; Km(Methylglyoxal) 4e-05 M
Homo sapiens: lactoylglutathione lyase (EC 4.4.1.5).
  - Reduced glutathione + Methylglyoxal => (R)-S-Lactoylglutathione; recombinant; pH 7, 30 °C; kcat 1133 s^-1, concentration(Reduced glutathione) 0.002 M, Km(Methylglyoxal) 0.00013 M
  - Methylglyoxal + Reduced glutathione => (R)-S-Lactoylglutathione; rate law Inhibition; recombinant; pH 7, 30 °C; concentration(Reduced glutathione) 0.0001 M, Ki(S-4-Bromobenzylglutathione) 8.3e-08 ± 1.4e-08 M
Homo sapiens: lactoylglutathione lyase (EC 4.4.1.5), GLO1 (Q04760). Source: Optimized heterologous expression of the human zinc enzyme glyoxalase I (PMID 8670058).
  - Methylglyoxal + Reduced glutathione => (R)-S-Lactoylglutathione; tissue HeLa cell; recombinant; pH 7, 30 °C; Km(Methylglyoxal) 7.1e-05 ± 1.3e-05 M, kcat/Km(Methylglyoxal) 2.2e+07 M^-1 s^-1, kcat 1050 ± 66.67 s^-1, concentration(Reduced glutathione) 0.0001 M
Onchocerca volvulus: lactoylglutathione lyase (EC 4.4.1.5).
  - Methylglyoxal + Reduced glutathione => (R)-S-Lactoylglutathione; rate law Michaelis-Menten; recombinant; pH 6.6; concentration(Reduced glutathione) 0.0001 M, kcat 198.3 s^-1, Km(Methylglyoxal) 0.00034 ± 5.3e-05 M, kcat/Km(Methylglyoxal) 5.867e+05 M^-1 s^-1
Rattus norvegicus: lactoylglutathione lyase (EC 4.4.1.5).
  - Methylglyoxal + Reduced glutathione => (R)-S-Lactoylglutathione; recombinant; pH 7, 30 °C; concentration(Reduced glutathione) 0.002 M, Km(Methylglyoxal) 0.00014 M, kcat 1183 s^-1
Rattus norvegicus: lactoylglutathione lyase (EC 4.4.1.5), Glo1 (Q6P7Q4). Source: Purification and kinetic study of glyoxalase-I from rat liver, erythrocytes, brain and kidney (PMID 953039).
  - Reduced glutathione + Methylglyoxal => (R)-S-Lactoylglutathione; tissue erythrocyte; rate law Michaelis-Menten; pH 7, 25 °C; Vmax 0.04025 mol s^-1 g^-1, concentration(Methylglyoxal) 0 to 0.003 M, Km(Methylglyoxal) 9e-05 M, concentration(Reduced glutathione) 0.003 M
  - Reduced glutathione + Methylglyoxal => (R)-S-Lactoylglutathione; tissue brain; concentration(Reduced glutathione) 0.003 M, specific enz. activity 0.01357 mol s^-1 g^-1, concentration(Methylglyoxal) 0.003 M
  - Methylglyoxal + Reduced glutathione => (R)-S-Lactoylglutathione; tissue liver; rate law Michaelis-Menten; Km(Methylglyoxal) 9e-05 M, Vmax 0.01638 mol s^-1 g^-1, concentration(Reduced glutathione) 0.003 M, concentration(Methylglyoxal) 0 to 0.003 M
  - Reduced glutathione + Methylglyoxal => (R)-S-Lactoylglutathione; tissue kidney; concentration(Reduced glutathione) 0.003 M, specific enz. activity 0.001683 mol s^-1 g^-1, concentration(Methylglyoxal) 0.003 M
Saccharomyces cerevisiae: lactoylglutathione lyase (EC 4.4.1.5).
  - Methylglyoxal + Reduced glutathione => (R)-S-Lactoylglutathione; recombinant; pH 7, 30 °C; concentration(Reduced glutathione) 0.002 M, kcat 1817 s^-1, Km(Methylglyoxal) 0.00053 M
  - Reduced glutathione + Methylglyoxal => (R)-S-Lactoylglutathione; rate law Michaelis-Menten; recombinant; pH 7, 25 °C; Km(Methylglyoxal) 0.0003 M
Schizosaccharomyces pombe: lactoylglutathione lyase (EC 4.4.1.5).
  - Reduced glutathione + Methylglyoxal => (R)-S-Lactoylglutathione; recombinant; pH 7, 25 °C; Vmax 0.03333 mol s^-1 g^-1, concentration(Methylglyoxal) 0.004 M, kcat 1147 s^-1, concentration(Reduced glutathione) 0.004 M, Km(Methylglyoxal) 0.0016 M, Km(Reduced glutathione) 0.0008 M, kcat/Km(Methylglyoxal) 7.167e+05 M^-1 s^-1
Sus scrofa: lactoylglutathione lyase (EC 4.4.1.5).
  - Methylglyoxal + Reduced glutathione => (R)-S-Lactoylglutathione; recombinant; pH 7, 30 °C; kcat 983.3 s^-1, concentration(Reduced glutathione) 0.002 M, Km(Methylglyoxal) 0.00012 M